EC 2.4.1.16: chitin synthase (BRENDA) (part 5 of 9)

IC50:
- 0.0011 mM for neopolyoxin C (inhibition of Chs1p); Saccharomyces cerevisiae [Kang 2008]
- 0.0056 mM for 1-[2,2-dibutyl-N-[(2-chlorophenyl)carbonyl]-5-(2,4-dichlorophenyl)-1,3,4-oxadiazol-3(2H)-yl]ethanone; Saccharomyces cerevisiae [Ke 2009]
- 0.0058 mM for O-methyl pisiferic acid (inhibition of Chs2p); Saccharomyces cerevisiae [Kang 2008]
- 0.0059 mM for Polyoxin D (inhibition of Chs3p); Saccharomyces cerevisiae [Kang 2008]
- 0.0071 mM for Polyoxin D (inhibition of Chs1p); Saccharomyces cerevisiae [Kang 2008]
- 0.0079 mM for 1-[2,2-dibutyl-5-(2-chlorophenyl)-1,3,4-oxadiazol-3(2H)-yl]ethanone; Saccharomyces cerevisiae [Ke 2009]
- 0.015 mM for neopolyoxin C (inhibition of Chs1p); Candida albicans [Kang 2008]
- 0.0214 mM for linderone; Saccharomyces cerevisiae [Hwang 2007]
- 0.022 mM for Nikkomycin (IC50: 0.022 mM for chitin synthetase II); Kluyveromyces bulgaricus [Bahmed 2005]
- 0.0233 mM for methyllinderone; Saccharomyces cerevisiae [Hwang 2007]
- 0.0238 mM for kanakugiol; Saccharomyces cerevisiae [Hwang 2007]
- 0.032 mM for Nikkomycin (IC50: 0.032 mM for chitin synthetase I); Kluyveromyces bulgaricus [Bahmed 2005]
- 0.0427 mM for Polyoxin D (inhibition of Chs1p); Candida albicans [Kang 2008]
- 0.076 mM for O-methyl pisiferic acid (inhibition of Chs1p); Candida albicans [Kang 2008]
- 0.08 mM for methyl 2-((2-(methyl(6-tert-butyl-2-oxo-2H-chromen-4-yl)amino)ethoxy)(phenoxy)phosphorylamino)-3-phenylpropanoate (pH 7.5, 37°C); Candida tropicalis [Ji 2016]
- 0.0886 mM for Polyoxin D (inhibition of Chs2p); Saccharomyces cerevisiae [Kang 2008]
- 0.09 mM for Polyoxin B (at pH 7.5, temperature not specified in the publication); Candida tropicalis [Li 2020]
- 0.1 mM for 5-(4-(2-hydroxy-3-((4-methoxyphenyl)amino)propyl)piperazin-1-yl)-2-oxo-1,2,3,4-tetrahydroquinoline hydrochloride (at pH 7.5 and 37°C); Saccharomyces cerevisiae [Ji 2019]
- 0.15 mM for 5-(4-(2-hydroxy-3-(phenylamino)propyl)piperazin-1-yl)-2-oxo-1,2,3,4-tetrahydroquinoline hydrochloride (at pH 7.5 and 37°C); Saccharomyces cerevisiae [Ji 2019]
- 0.16 mM for N1-(2-methoxyphenyl)-N4-(2-oxo-12,3,4-tetrahydroquinolin-3-yl) fumaramide (at pH 7.5, temperature not specified in the publication); Candida tropicalis [Li 2020]
- 0.16 mM for Polyoxin B (pH 7.5, 37°C); Candida tropicalis [Ji 2016]
- 0.166 mM for 2-(2-(1-methyl-2,4-dioxo-1,2-dihydroquinazolin-3(4H)-yl)acetamido)-3-(4-(2-(1-methyl-2,4-dioxo-1,2-dihydroquinazolin-3(4H)-yl)acetoxy)phenyl)propanoic acid (at pH 7.5 and 37°C); Saccharomyces cerevisiae [Noureldin 2018]
- 0.17 mM for Polyoxin B (at pH 7.5 and 37°C); Saccharomyces cerevisiae [Noureldin 2018]
- 0.171 mM for 8,20-dihydroxy-9(11),13-abietadien-12-one (inhibition of Chs1p); Candida albicans [Kang 2008]
- 0.18 mM for 1-(2-(1-methyl-2,4-dioxo-1,2-dihydroquinazolin-3(4H)-yl)acetyl)pyrrolidine-2-carboxylic acid (at pH 7.5 and 37°C); Saccharomyces cerevisiae [Noureldin 2018]
- 0.18 mM for Polyoxin B (at pH 7.5 and 37°C); Saccharomyces cerevisiae [Ji 2019]
- 0.18 mM for Polyoxin B (pH 7.0, 37°C); Saccharomyces cerevisiae [Ji 2014]
- 0.18 mM for Polyoxin B (pH and temperature not specified in the publication); Cryptococcus neoformans [Ge 2016]
- 0.19 mM for N1-(3,5-dimethylphenyl)-N4-(2-oxo-1,2,3,4-tetrahydroquinolin-3-yl) fumaramide (at pH 7.5, temperature not specified in the publication); Candida tropicalis [Li 2020]
- 0.21 mM for N1-(4-methoxyphenyl)-N4-(2-oxo-1,2,3,4-tetrahydroquinolin-3-yl) fumaramide (at pH 7.5, temperature not specified in the publication); Candida tropicalis [Li 2020]
- 0.2264 mM for 8,20-dihydroxy-9(11),13-abietadien-12-one (inhibition of Chs2p); Saccharomyces cerevisiae [Kang 2008]
- 0.26 mM for N1-(2-oxo-1,2,3,4-tetrahydroquinolin-3-yl)-N4-(p-tolyl)fumaramide (at pH 7.5, temperature not specified in the publication); Candida tropicalis [Li 2020]
- 0.3 mM for 3-(1H-imidazol-5-yl)-2-(2-(1-methyl-2,4-dioxo-1,2-dihydroquinazolin-3(4H)-yl)acetamido)propanoic acid (at pH 7.5 and 37°C); Saccharomyces cerevisiae [Noureldin 2018]
- 0.3 mM for 4-(2-(1-methyl-2,4-dioxo-1,2-dihydroquinazolin-3(4H)-yl)acetamido)butanoic acid (at pH 7.5 and 37°C); Saccharomyces cerevisiae [Noureldin 2018]
- 0.32 mM for N1-(2-nitrophenyl)-N4-(2-oxo-1,2,3,4-tetrahydroquinolin-3-yl) fumaramide (at pH 7.5, temperature not specified in the publication); Candida tropicalis [Li 2020]
- 0.34 mM for N1-(3,4-difluorophenyl)-N4-(2-oxo-1,2,3,4-tetrahydroquinolin-3-yl) fumaramide (at pH 7.5, temperature not specified in the publication); Candida tropicalis [Li 2020]
- 0.34 mM for N1-(4-fluorophenyl)-N4-(2-oxo-1,2,3,4-tetrahydroquinolin-3-yl) fumaramide (at pH 7.5, temperature not specified in the publication); Candida tropicalis [Li 2020]
- 0.35 mM for N1-(4-nitrophenyl)-N4-(2-oxo-1,2,3,4-tetrahydroquinolin-3-yl) fumaramide (at pH 7.5, temperature not specified in the publication); Candida tropicalis [Li 2020]
- 0.355 mM for neopolyoxin C (inhibition of Chs2p); Saccharomyces cerevisiae [Kang 2008]
- 0.36 mM for 5-(4-(3-((4-chlorophenyl)amino)-2-hydroxypropyl)piperazin-1-yl)-2-oxo-1,2,3,4-tetrahydroquinoline hydrochloride (at pH 7.5 and 37°C); Saccharomyces cerevisiae [Ji 2019]
- 0.37 mM for 5-(4-(3-(butylamino)-2-hydroxypropyl)piperazin-1-yl)-2-oxo-1,2,3,4-tetrahydroquinoline hydrochloride (at pH 7.5 and 37°C); Saccharomyces cerevisiae [Ji 2019]
- 0.38 mM for 5-(4-(3-((4-bromophenyl)amino)-2-hydroxypropyl)piperazin-1-yl)-2-oxo-1,2,3,4-tetrahydroquinoline hydrochloride (at pH 7.5 and 37°C); Saccharomyces cerevisiae [Ji 2019]
- 0.424 mM for O-methyl pisiferic acid (inhibition of Chs1p); Saccharomyces cerevisiae [Kang 2008]
- 0.44 mM for 8,20-dihydroxy-9(11),13-abietadien-12-one (inhibition of Chs1p); Saccharomyces cerevisiae [Kang 2008]
- 0.47 mM for 5-(4-(2-hydroxy-3-(1H-imidazol-1-yl)propyl)piperazin-1-yl)-2-oxo-1,2,3,4-tetrahydroquinoline hydrochloride (at pH 7.5 and 37°C); Saccharomyces cerevisiae [Ji 2019]
- 0.47 mM for 5-(4-(3-((2-chlorophenyl)amino)-2-hydroxypropyl)piperazin-1-yl)-2-oxo-1,2,3,4-tetrahydroquinoline hydrochloride (at pH 7.5 and 37°C); Saccharomyces cerevisiae [Ji 2019]
- 0.8 mM for 5'-(N-succinyl)-5'-amino-5'-deoxyuridine methyl ester (pH 7.5, 25°C); Saccharomyces cerevisiae [Kral 2015]
- 1.6 mM for (2R,3R,4R,5R)-2-[(1-ethylphosphonyl)-1,1-difluoromethyl]-3,4-dihydroxy-5-hydroxymethyl-pyrrolidine (IC50: 1.6 mM); Saccharomyces cerevisiae [Gautier-Lefebvre 2005]
- 11.8 mM for [5-(2,4-dioxo-3,4-dihydro-2H-pyrimidin-1-yl)-3,4-dihydroxy-tetrahydro-furan-2-ylmethyl]-carbamic acid 2-{2-[5-(2,4-dioxo-3,4-dihydro-2H-pyrimidin-1-yl)-3,4-dihydroxy-tetrahydro-furan-2-ylmethylcarbamoyloxy]-ethoxy}-ethyl ester (1 mM 45% inhibition. IC50: 11.8 mM); Saccharomyces cerevisiae [Yeager 2004]
- 2.2 mM for [5-(2,4-dioxo-3,4-dihydro-2H-pyrimidin-1-yl)-3,4-dihydroxy-tetrahydro-furan-2-ylmethyl]-carbamic acid 2-[5-(2,4-dioxo-3,4-dihydro-2H-pyrimidin-1-yl)-3,4-dihydroxy-tetrahydro-furan-2-ylmethylcarbamoyloxy]-ethyl ester (1 mM, 32% inhibition, competitive. IC50: 2.2 mM); Saccharomyces cerevisiae [Yeager 2004]
- 38 mM for (2R,3R,4R,5S)-2-[(1-ethylphosphonyl)-1,1-difluoromethyl]-3,4-dihydroxy-5-hydroxymethyl-pyrrolidine (IC50: 38 mM); Saccharomyces cerevisiae [Gautier-Lefebvre 2005]
- 4 mM for (2S,3R,4R,5R)-2-[(1-ethylphosphonyl)-1,1-difluoromethyl]-3,4-dihydroxy-5-hydroxymethyl-pyrrolidine (IC50: 4.0 mM); Saccharomyces cerevisiae [Gautier-Lefebvre 2005]
- 5.7 mM for 2,5-dideoxy-2,5-imino-D-glucitol (IC50: 5.7 mM); Saccharomyces cerevisiae [Gautier-Lefebvre 2005]

KM:
- Michaelis-Menten kinetics; Candida tropicalis [Ji 2016]
- 0.0133 mM for 6-O-dansyl-N-acetylglucosamine (chitin synthetase I); Kluyveromyces bulgaricus [Bahmed 2005]
- 0.2 mM for 6-O-dansyl-N-acetylglucosamine (chitin synthetase III); Kluyveromyces bulgaricus [Bahmed 2005]
- 0.5 mM for 6-O-dansyl N-acetylglucosamine (chitin synthetase II); Kluyveromyces bulgaricus [Bahmed 2005]
- 0.5 mM for UDP-GlcNAc (chitin synthase 1); Saccharomyces cerevisiae [Orlean 1987]
- 0.6 mM for UDP-GlcNAc; Phycomyces blakesleeanus [Nung Jan 1974]
- 0.6-0.8 mM for UDP-GlcNAc (chitin synthase 2); Saccharomyces cerevisiae [Orlean 1987]
- 0.7 mM for UDP-GlcNAc; Saccharomyces cerevisiae, Absidia glauca [Cabib 1987, Machida 1993, Kang 1984]
- 0.8 mM for UDP-GlcNAc; Saccharomyces cerevisiae [Faehnrich 1981]
- 0.8 mM for UDP-GlcNAc (Chs1); Saccharomyces cerevisiae [Sburlati 1986]
- 0.9 mM for UDP-GlcNAc (Chs1); Saccharomyces cerevisiae [Sburlati 1986]
- 1 mM for UDP-GlcNAc (wild-type enzyme); Saccharomyces cerevisiae [Nagahashi 1995]
- 1.5 mM for UDP-N-acetylglucosamine; Saccharomyces cerevisiae [Duran 1978]
- 1.6 mM for UDP-GlcNAc; Aspergillus nidulans [Tatsuno 1997]
- 1.8 mM for UDP-GlcNAc; Umbelopsis vinacea, Mortierella pusilla [Peberdy 1975, Adjimani 1985]
- 2 mM for UDP-GlcNAc; Neocallimastix frontalis, Botrytis cinerea, Mortierella candelabrum [Gay 1989, Causier 1994, Adjimani 1985]
- 2.2 mM for UDP-GlcNAc; Aspergillus nidulans [Ryder 1977]
- 2.3 mM for chitobiose; Saccharomyces cerevisiae [Faehnrich 1981]
- 2.5 mM for UDP-GlcNAc; Aspergillus flavus [Moore 1976]
- 2.6 mM for UDP-N-acetyl-D-glucosamine (reaction with chitobiose); Saccharomyces cerevisiae [Faehnrich 1981]
- 3.1 mM for N-acetyl-D-glucosamine (reaction with UDP-N-acetyl-D-glucosamine); Saccharomyces cerevisiae [Faehnrich 1981]
- 3.1 mM for UDP-N-acetylglucosamine; Aspergillus nidulans [Ryder 1977]
- 3.86 mM for UDP-N-acetyl-alpha-D-glucosamine (pH 7.5, 37°C); Candida tropicalis [Ji 2016]
- 32.1 mM for UDP-N-acetyl-D-glucosamine (at pH 6.5 and 25°C); Rhizopus arrhizus [Salgado-Lugo 2016]

Specific activity:
- nonradioactive, high throughput assay; Saccharomyces cerevisiae [Lucero 2002]
- recombinant YFP-tagged isozymes in BWP17 cells; Candida albicans [Lenardon 2007]
- 0.0025 µmol/min/mg (chitin synthetase III, activity at the end of exponential growth phase); Kluyveromyces bulgaricus [Bahmed 2005]
- 0.0028 µmol/min/mg (chitin synthetase II, activity at the end of exponential growth phase); Kluyveromyces bulgaricus [Bahmed 2005]
- 0.0055 µmol/min/mg; Absidia glauca [Machida 1993]
- 0.008 µmol/min/mg (chitin synthetase I, activity at the end of exponential growth phase); Kluyveromyces bulgaricus [Bahmed 2005]
- 0.01639 µmol/min/mg; Amylomyces rouxii [Ruiz-Herrera 1977]
- 0.2 µmol/min/mg; Coprinopsis cinerea [Gooday 1975]
- 4.7 µmol/min/mg; Coprinopsis cinerea [Montgomery 1984]
- 42.7 µmol/min/mg; Saccharomyces cerevisiae [Cabib 1987]

Function:
- chitin content in and morphological features of wild-type and enzyme mutant cells, overview; Yarrowia lipolytica [Sheng 2013]
- evolution (chitin synthase genes (chs) constitute a complex family in filamentous fungi and are involved in fungal development, morphogenesis, pathogenesis and virulence, phylogenetic analysis of chsI-VII); Penicillium digitatum [Gandia 2014]
- evolution (the enzyme belongs to the family of beta-glycosyltransferases); Anopheles gambiae [Zhang 2013]
- malfunction (PdchsVII mutants have reduced virulence on citrus fruit. Disruption of gene chsVII has an effect on the expression of other isozymes during growth in liquid PDB medium. The largest increase of expression is shown in both disruption mutant strains PDMG672 and PDMG439 by gene PdchsII, which is induced up to 50fold during growth, while in strain CECT20796 it remains almost constant or even declines. Expression of PdchsIV, PdchsV and PdchsVI genes is also induced in disruption mutants compared to the parental strain. Expression of PdchsI and PdchsIII remaines at similar levels in the mutant and wild-type strains); Penicillium digitatum [Gandia 2014]
- malfunction (an enzyme deletion mutant exhibits reduced mycelial growth and virulence. In addition, the mutant produces thickened and wavy septa); Fusarium graminearum [Liu 2016]
- malfunction (enzyme deletions lead to cytokinetic defects upon spore germination); Kluyveromyces lactis [Rippert 2016]
- malfunction (enzyme gene disruption retards vegetative growth and asexual reproduction and reduces virulence of Phytophthora capsici); Phytophthora capsici [Cheng 2019]
- malfunction (enzyme gene disruption retards vegetative growth and asexual reproduction and reduces virulence of Phytophthora sojae); Phytophthora sojae [Cheng 2019]
- malfunction (enzyme inhibition leads to hyphal tip rupture in P. infestans); Phytophthora infestans [Klinter 2019]
- malfunction (exposure to nikkomycin Z, a CHS inhibitor, reduces the amount of chitin in the peritrophic membrane of molted larvae); Bombyx mori [Zhuo 2014a]
- malfunction (isozyme mutant DELTAchs-6 strain displays less chitin content, slow colony growth, and apical hyperbranching. Mycelium biomass (dry weight) is reduced in the mutant strain with reduced chitin content); Neurospora crassa [Fajardo-Somera 2015]
- malfunction (knockdown of BmChsA gene in third instar larvae increases the number of non-molting and abnormal molting larvae); Bombyx mori [Zhuo 2014b]
- malfunction (mycelium biomass (dry weight) is reduced in the mutant strain with no apparent reduction in chitin content or growth rate, but less production of aerial hyphae and conidia); Neurospora crassa [Fajardo-Somera 2015]
- malfunction (the Bcchs6 disruption mutant exhibits a 45.5% increasing in its chitin content when compared with the wild-type strain. In Bcchs6 mutant the expression of BcChs6 is significantly decreased, while the expression of genes BcChs2 and BcChs3a is increased when compared with wild-type. It is probable that the disruption of gene Bcchs6 provokes a compensatory mechanism regulatingthe cellular response to cell wall damage. The radial growth of Bcchs6 mutant is drastically reduced when 50% solute is removed from the regular PDA medium, and they are more sensitive to Calcofluor white and other cell wall disturbing chemicals. Pathogenicity assays on tomato leaves indicate that the mutant is significantly reduced in their ability to cause disease. The radial lesion produced by Bcchs6 mutant is almost not detected even at 6 days after inoculation, indicating the pathogenicity is drastically reduced in Bcchs6 mutant); Botrytis cinerea [Cui 2013]
- malfunction (the chs2DELTA mutant forms chained cells in which daughter cells are connected with mother cells and have abnormally thick septa at the bud neck. The chs4DELTA mutant shows remarkably reduced chitin content in its cell wall. The chs2DELTA, csm1DELTA, and csm2DELTA mutants are highly sensitive to chitin binding dyes, calcofluor white and Congo red, whereas the chs4DELTA mutant is resistant to calcofluor white. The lengths of the cellular long and short axes of populations of filamentous cells are decreased in the chs3DELTA mutant); Yarrowia lipolytica [Sheng 2013]
- metabolism (chitin production in arthropods is a complicated process and a series of biochemical pathways are involved in individual chitin polymer biosynthesis in which the terminal step is catalyzed by chitin synthase); Anopheles gambiae [Zhang 2013]
- physiological function (CHS catalyzes the transfer of sugar moieties from activated sugar donors to specific acceptors in all chitin-containing organisms); Anopheles gambiae [Zhang 2013]
- physiological function (chitin synthase PdChsVII is required for development, cell wall integrity and virulence in the citrus postharvest pathogen Penicillium digitatum. Differential expression of chitin synthase genes in PdchsVII mutants in response to infection); Penicillium digitatum [Gandia 2014]
- physiological function (chitin synthase is the key regulatory enzyme for chitin synthesis and excretion in insects, as well as a specific target of insecticides. Chitin synthase A gene BmChsA is an epidermis-specific expressed gene during the molting stage. Expression of gene BmChsA is regulated by endocrine hormones, which directly affect the chitin synthesis-dependent epidermal regeneration and molting process. BmChsA gene expression is strongly regulated by 20-hydroxyecdysone); Bombyx mori [Zhuo 2014b]
- physiological function (chitin synthase is the key regulatory enzyme in chitin synthesis and excretion in insects, and a specific target of insecticides. Expression of BmChsB is regulated by insect hormones, and directly affects the chitin-synthesis-dependent form of the peritrophic membrane and protects the food intake and molting process of silkworm larvae. Gene BmChsB is a midgut-specific gene induced by insect hormones and involved in protecting the food intake of Bombyx mori larvae); Bombyx mori [Zhuo 2014a]
- physiological function (chitin synthases transfer GlcNAc from UDP-GlcNAc to preexisting chitin chains in reactions that are typically stimulated by free GlcNAc. The enzyme is involved in biosynthesis of chitin, a homopolymer of beta-1,4-linked GlcNAc residues and a key component of fungal cell walls and the arthropod exoskeleton); Saccharomyces cerevisiae [Gyore 2014]
- physiological function (deletion mutants of isoform ChsB show multilayered cell walls and intrahyphal hyphae in their hyphae. ChsB functions in the formation of normal cell walls of hyphae, as well as in conidiophore and conidia development); Aspergillus nidulans [Fukuda 2009]
- physiological function (enzyme BcChsVI is necessary for proper hyphal growth and pathogenicity of Botrytis cinerea on tomato leaves, the radial lesion induced by the wild-type strain B05.10 spread rapidly and totally invaded the leaf at 4 days post inoculation); Botrytis cinerea [Cui 2013]
- physiological function (enzyme deletion mutants are unable to form appressoria on artificial surfaces, except following the application of the exogenous inducers 1,16-hexadecanediol and cyclic adenosine monophosphate. The appressoria formed have a reduced chitin content and are often smaller and misshapen compared with the wild-type. Mutants are significantly reduced in their ability to enter rice plants, but growth in planta is not affected); Pyricularia grisea [Odenbach 2009]
- physiological function (gene disruption mutant is not significantly affected in either growth characteristics or pathogenicity on tomato leaves. Mutant exhibits a 31% increase in its chitin content and displays increased sensitivity to Caclofluor White and slightly enhanced tolerance to cell-wall disturbing substances and osmosis regulators); Botrytis cinerea [Cui 2009]
- physiological function (in the conidia, chitin content in the cell wall of a mutant strain lacking activity of isoform csmA is less than half the amount found in the parental strain. The isoform csmB mutant strain and the isoform csmA/csmB double mutant strain do not show any modification of chitin content in their conidial cell walls. In contrast to the hydrophobic conidia of the parental strain, conidia of all of the chitin synthase mutants are hydrophilic due to the presence of an amorphous material covering the hydrophobic surface-rodlet layer. The deletion of chitin synthase genes also results in an increased susceptibility of resting and germinating conidia to echinocandins); Aspergillus fumigatus [Jimenez-Ortigosa 2012]
- physiological function (in transgenic Phaeodactylum tricornutum, CHS1 overexpression induces abnormal cell morphology and reduce growth rates); Thalassiosira pseudonana [Shao 2023]
- physiological function (isoform CHS5 and CHS7 single deletion mutants and the CHS5/CHS7 double mutant grow poorly and exhibit small, hyperpigmented colonies with very little aerial mycelia as compared to the wild-type strain. The mutant strains also tend to grow into the potato dextrose agar media rather than growing evenly over the surface as compared to the wild type. The addition of 0.2 M KCl into the medium suppresses the mutant phenotype. Both isoforms are required for normal hyphal growth and maximal disease of maize seedlings and ear. Mutant strains are more sensitive to cell wall stressing compounds, e.g., Nikkomycin Z, than wild type. Mutant strains are significantly reduced in their ability to cause disease); Fusarium verticillioides [Larson 2011]
- physiological function (isoform CHS5 and CHS7single deletion mutants and the CHS5/CHS7 double mutant grow poorly and exhibit small, hyperpigmented colonies with very little aerial mycelia as compared to the wild-type strain. The mutant strains also tend to grow into the potato dextrose agar media rather than growing evenly over the surface as compared to the wild type. The addition of 0.2 M KCl into the medium suppresses the mutant phenotype. Both isoforms are required for normal hyphal growth and maximal disease of maize seedlings and ear. Mutant strains are more sensitive to cell wall stressing compounds, e.g., Nikkomycin Z, than wild type. Mutant strains are significantly reduced in their ability to cause disease); Fusarium verticillioides [Larson 2011]
- physiological function (isoform CHSA-2b is responsible for mid-pupal wing growth); Bombyx mori [Xu 2017]
- physiological function (isoform Chs1 protein contains N-terminal microtubule interacting and trafficking domains involved in protein recycling by endocytosis. Chitin is vital for the micro-organisms despite its very low abundance in the cell walls. It is most likely synthesized transiently at the apex of the cells before cellulose, the major cell wall component in oomycetes); Saprolegnia monoica [Guerriero 2010]
- physiological function (isoform Chs2 protein contains N-terminal microtubule interacting and trafficking domains involved in protein recycling by endocytosis. Chitin is vital for the micro-organisms despite its very low abundance in the cell walls. It is most likely synthesized transiently at the apex of the cells before cellulose, the major cell wall component in oomycetes); Saprolegnia monoica [Guerriero 2010]
- physiological function (isoform Mcs1 consists of a myosin motor domain fused to a membrane-spanning chitin synthase region. Both domains are required for fungal virulence. Fungi carrying mutations in the chitin synthase domain are rapidly recognized and killed by the plant, whereas fungi carrying a deletion of the motor domain show alterations in cell wall composition but can invade host tissue and cause a moderate plant response. Mcs1-bound vesicles exhibit long-range movement for up to 20 mm at a velocity of ;1.75 microm/s. Apical Mcs1 localization depends on F-actin and the motor domain, whereas Mcs1 motility requires microtubules and persists when the Mcs1 motor domain is deleted); Ustilago maydis [Treitschke 2010]
- physiological function (isozyme CHS-6 is important for apical growth and hyphal morphology, it is involved in vegetative growth); Neurospora crassa [Fajardo-Somera 2015]
- physiological function (isozymes CHS-3 and CHS-5 have an important role during asexual and sexual reproduction); Neurospora crassa [Fajardo-Somera 2015]
- physiological function (isozymes Chs2 and Chs4 may play major roles in septum formation and cell wall chitin synthesis respectively, whereas isozymes Csm1 and Csm2 are involved in the maintenance of cell wall architecture and/or cell wall integrity. Isozyme Chs3 seems to be involved in cellular morphogenesis); Yarrowia lipolytica [Sheng 2013]
- physiological function (mutants lacking isoform CHS7 or isoform CHS5 do not produce perithecia or cause disease on barley heads. Mutant cells form balloon-shaped hyphae and intrahyphal hyphae, their cell wall rigidity is weaker than that of wild-type); Fusarium graminearum [Kim 2009]
- physiological function (presence of alternative exons CHSA-2a and CHSA-2b. Transcripts of both exons are preferentially expressed in epidermis. Gene silencing of CHSA-2a causes incomplete molting, while silencing of CHSA-2b exclusively influences the head cuticle formation of the 3rd instar larval); Ostrinia furnacalis [Qu 2011]
- physiological function (specific disruption of the CHS1 gene results in a 58% reduction of chitin synthase activity, accompanied by decreases of 35% in chitin content, 22% in conidiation, and 16% in macroconidium length. The mutant strain has a growth rate comparable to that of the wild-type on PDA medium but has a 35% increase in the number of nuclear cellulae and exhibits a remarkably increased sensitivity to osmosis stresses. Mutant shows substantial changes in cell wall structures of the macroconidium, ascospore, and mycelium, with the most profound changes in the mycelium. The mutant displays significantly reduced pathogenicity on wheat spikes and seedlings); Fusarium asiaticum [Xu 2010]
- physiological function (the enzyme is involved in mycelial growth, sporangial production, zoospore release and pathogenesis of Phytophthora capsici); Phytophthora capsici [Cheng 2019]

References:
[Sburlati 1986] Sburlati, A.; Cabib, E. Chitin synthetase 2, a presumptive participant in septum formation in Saccharomyces cerevisiae (1986), J. Biol. Chem., 261, 15147-15152.
[Cabib 1987] Cabib, E.; Kang, M.S.; Au-Young, J. Chitin synthase from Saccharomyces cerevisiae (1987), Methods Enzymol., 138, 643-649.
[Gay 1989] Gay, L.; Hebraud, M.; Girard, V.; Fevre, M. Chitin synthase activity from Neocallimastix frontalis, an anaerobic rumen fungus (1989), J. Gen. Microbiol., 135, 279-283.
[Machida 1993] Machida, S.; Saito, M. Purification and characterization of membrane-bound chitin synthase (1993), J. Biol. Chem., 268, 1702-1707.
[Faehnrich 1981] Faehnrich, M.; Ahlers, J. Improved assay and mechanism of the reaction catalyzed by the chitin synthase from Saccharomyces cerevisiae (1981), Eur. J. Biochem., 121, 113-118.
[Causier 1994] Causier, B.E.; Milling, R.J.; Foster, S.G.; Adams, D.J. Characterization of chitin synthase from Botrytis cinerea (1994), Microbiology, 140, 2199-2205.
[Ryder 1977] Ryder, N.S.; Peberdy, J.F. Chitin synthase in Aspergillus nidulans: properties and proteolytic activation (1977), J. Gen. Microbiol., 99, 69-76.
[Peberdy 1975] Peberdy, J.F.; Moore, P.M. Chitin synthase in Mortierella vinacea: properties, cellular location and synthesis in growing cultures (1975), J. Gen. Microbiol., 90, 228-236.
[Gooday 1975] Gooday, G.W.; de Rousset-Hall, A. Properties of chitin synthetase from Coprinus cinereus (1975), J. Gen. Microbiol., 89, 137-145.
[Montgomery 1984] Montgomery, G.W.G.; Adams, D.J.; Gooday, G.W. Studies on the purification of chitin synthase from Coprinus cinereus (1984), J. Gen. Microbiol., 130, 291-297.
[Moore 1976] Moore, P.M.; Peberdy, J.F. A particulate chitin synthase from Aspergillus flavus Link: the properties, location, and levels of activity in mycelium and regenerating protoplast preparations (1976), Can. J. Microbiol., 22, 915-921.
[Duran 1978] Duran, A.; Cabib, E. Solubilization and partial purification of yeast chitin synthetase. Confirmation of the zymogenic nature of the enzyme (1978), J. Biol. Chem., 253, 4419-4425.
[Adjimani 1985] Adjimani, J.P.; Manocha, M.S. A comparative study of properties of chitin synthase from two Mortierella species (1985), Can. J. Microbiol., 31, 1035-1040.
[Orlean 1987] Orlean, P. Two chitin synthases in Saccharomyces cerevisiae (1987), J. Biol. Chem., 262, 5732-5739.
[Kang 1984] Kang, M.S.; Elango, N.; Mattia, E.; Au-Young, J.; Robbins, P.W.; Cabib, E. Isolation of chitin synthetase from Saccharomyces cerevisiae. Purification of an enzyme by entrapment in the reaction product (1984), J. Biol. Chem., 259, 14966-14972.
[Nung Jan 1974] Nung Jan, Y. Properties and cellular localization of chitin synthetase in Phycomyces blakesleeanus (1974), J. Biol. Chem., 249, 1973-1979.
[Ruiz-Herrera 1977] Ruiz-Herrera, J.; Lopez-Romero, E.; Bartnicki-Garcia, S. Properties of chitin synthetase in isolated chitosomes from yeast cells of Mucor rouxii (1977), J. Biol. Chem., 252, 3338-3343.
[Tatsuno 1997] Tatsuno, K.; Yamada-Okabe, H.; Takagi, M.; Arisawa, M.; Sudoh, M. Properties of yeast expressed Aspergillus nidulans chitin synthase B which is essential for hyphal growth (1997), FEMS Microbiol. Lett., 149, 279-284.
[Lucero 2002] Lucero, H.A.; Kuranda, M.J.; Bulik, D.A. A nonradioactive, high throughput assay for chitin synthase activity (2002), Anal. Biochem., 305, 97-105.
[Nagahashi 1995] Nagahashi, S.; Sudoh, M.; Ono, N.; Sawada, R.; Yamaguchi, E.; Uchida, Y.; Mio, T.; Takagi, M.; Arisawa, M.; Yamada-Okabe, H. Characterization of chitin synthase 2 of Saccharomyces cerevisiae. Implication of two highly conserved domains as possible catalytic sites (1995), J. Biol. Chem., 270, 13961-13967.
[Yeager 2004] Yeager, A.R.; Finney, N.S. The first direct evaluation of the two-active site mechanism for chitin synthase (2004), J. Org. Chem., 69, 613-618.
[Gautier-Lefebvre 2005] Gautier-Lefebvre, I.; Behr, J.B.; Guillerm, G.; Muzard, M. Iminosugars as glycosyltransferase inhibitors: synthesis of polyhydroxypyrrolidines and their evaluation on chitin synthase activity (2005), Eur. J. Med. Chem., 40, 1255-1261.
[Bahmed 2005] Bahmed, K.; Quiles, F.; Wathier, M.; Bonaly, R.; Benallaoua, S.; Pucci, B.; Coulon, J. Use of dansyl N-acetyl glucosamine as substrate for chitin synthetase activities (2005), Proc. Biochem., 40, 2523-2529.
[Kang 2008] Kang, T.H.; Hwang, E.I.; Yun, B.S.; Shin, C.S.; Kim, S.U. Chitin synthase 2 inhibitory activity of O-methyl pisiferic acid and 8,20-dihydroxy-9(11),13-abietadien-12-one, isolated from Chamaecyparis pisifera (2008), Biol. Pharm. Bull., 31, 755-759.
[Lenardon 2007] Lenardon, M.D.; Whitton, R.K.; Munro, C.A.; Marshall, D.; Gow, N.A. Individual chitin synthase enzymes synthesize microfibrils of differing structure at specific locations in the Candida albicans cell wall (2007), Mol. Microbiol., 66, 1164-1173.
[Hwang 2007] Hwang, E.I.; Lee, Y.M.; Lee, S.M.; Yeo, W.H.; Moon, J.S.; Kang, T.H.; Park, K.D.; Kim, S.U. Inhibition of chitin synthase 2 and antifungal activity of lignans from the stem bark of Lindera erythrocarpa (2007), Planta Med., 73, 679-682.
[Ke 2009] Ke, S.; Liu, F.; Wang, N.; Yang, Q.; Qian, X. 1,3,4-Oxadiazoline derivatives as novel potential inhibitors targeting chitin biosynthesis: Design, synthesis and biological evaluation (2009), Bioorg. Med. Chem. Lett., 19, 332-335.
[Cui 2009] Cui, Z.; Ding, Z.; Yang, X.; Wang, K.; Zhu, T. Gene disruption and characterization of a class V chitin synthase in Botrytis cinerea (2009), Can. J. Microbiol., 55, 1267-1274.
[Kim 2009] Kim, J.E.; Lee, H.J.; Lee, J.; Kim, K.W.; Yun, S.H.; Shim, W.B.; Lee, Y.W. Gibberella zeae chitin synthase genes, GzCHS5 and GzCHS7, are required for hyphal growth, perithecia formation, and pathogenicity (2009), Curr. Genet., 55, 449-459.
[Fukuda 2009] Fukuda, K.; Yamada, K.; Deoka, K.; Yamashita, S.; Ohta, A.; Horiuchi, H. Class III chitin synthase ChsB of Aspergillus nidulans localizes at the sites of polarized cell wall synthesis and is required for conidial development (2009), Eukaryot. Cell, 8, 945-956.
[Xu 2010] Xu, Y.B.; Li, H.P.; Zhang, J.B.; Song, B.; Chen, F.F.; Duan, X.J.; Xu, H.Q.; Liao, Y.C. Disruption of the chitin synthase gene CHS1 from Fusarium asiaticum results in an altered structure of cell walls and reduced virulence (2010), Fungal Genet. Biol., 47, 205-215.
[Odenbach 2009] Odenbach, D.; Thines, E.; Anke, H.; Foster, A.J. The Magnaporthe grisea class VII chitin synthase is required for normal appressorial development and function (2009), Mol. Plant Pathol., 10, 81-94.
[Jimenez-Ortigosa 2012] Jimenez-Ortigosa, C.; Aimanianda, V.; Muszkieta, L.; Mouyna, I.; Alsteens, D.; Pire, S.; Beau, R.; Krappmann, S.; Beauvais, A.; Dufrene, Y.F.; Roncero, C.; Latge, J.P. Chitin synthases with a myosin motor-like domain controls the resistance of Aspergillus fumigatus to echinocandins (2012), Antimicrob. Agents Chemother., 56, 6121-6131.
[Larson 2011] Larson, T.M.; Kendra, D.F.; Busman, M.; Brown, D.W. Fusarium verticillioides chitin synthases CHS5 and CHS7 are required for normal growth and pathogenicity (2011), Curr. Genet., 57, 177-189.
[Qu 2011] Qu, M.; Yang, Q. A novel alternative splicing site of class A chitin synthase from the insect Ostrinia furnacalis - gene organization, expression pattern and physiological significance (2011), Insect Biochem. Mol. Biol., 41, 923-931.
[Treitschke 2010] Treitschke, S.; Doehlemann, G.; Schuster, M.; Steinberg, G. The myosin motor domain of fungal chitin synthase V is dispensable for vesicle motility but required for virulence of the maize pathogen Ustilago maydis (2010), Plant Cell, 22, 2476-2494.
[Guerriero 2010] Guerriero, G.; Avino, M.; Zhou, Q.; Fugelstad, J.; Clergeot, P.H.; Bulone, V. Chitin synthases from Saprolegnia are involved in tip growth and represent a potential target for anti-oomycete drugs (2010), PLoS Pathog., 6, e1001070.
[Zhuo 2014a] Zhuo, W.; Chu, F.; Kong, L.; Tao, H.; Sima, Y.; Xu, S. Chitin synthase B: a midgut-specific gene induced by insect hormones and involved in food intake in Bombyx mori larvae (2014), Arch. Insect Biochem. Physiol., 85, 36-47.
[Kral 2015] Kral, K.; Bieg, T.; Nawrot, U.; W?odarczyk, K.; Lalik, A.; Hahn, P.; Wandzik, I. New monomeric and dimeric uridinyl derivatives as inhibitors of chitin synthase (2015), Bioorg. Chem., 61, 13-20.
[Ji 2014] Ji, Q.; Yang, D.; Wang, X.; Chen, C.; Deng, Q.; Ge, Z.; Yuan, L.; Yang, X.; Liao, F. Design, synthesis and evaluation of novel quinazoline-2,4-dione derivatives as chitin synthase inhibitors and antifungal agents (2014), Bioorg. Med. Chem., 22, 3405-3413.
[Sheng 2013] Sheng, W.; Yamashita, S.; Ohta, A.; Horiuchi, H. Functional differentiation of chitin synthases in Yarrowia lipolytica (2013), Biosci. Biotechnol. Biochem., 77, 1275-1281.
[Cui 2013] Cui, Z.; Wang, Y.; Lei, N.; Wang, K.; Zhu, T. Botrytis cinerea chitin synthase BcChsVI is required for normal growth and pathogenicity (2013), Curr. Genet., 59, 119-128.
[Ji 2016] Ji, Q.; Ge, Z.; Ge, Z.; Chen, K.; Wu, H.; Liu, X.; Huang, Y.; Yuan, L.; Yang, X.; Liao, F. Synthesis and biological evaluation of novel phosphoramidate derivatives of coumarin as chitin synthase inhibitors and antifungal agents (2016), Eur. J. Med. Chem., 108, 166-176.
[Gandia 2014] Gandia, M.; Harries, E.; Marcos, J.F. The myosin motor domain-containing chitin synthase PdChsVII is required for development, cell wall integrity and virulence in the citrus postharvest pathogen Penicillium digitatum (2014), Fungal Genet. Biol., 67, 58-70.
[Fajardo-Somera 2015] Fajardo-Somera, R.A.; Joehnk, B.; Bayram, O.e.; Valerius, O.; Braus, G.H.; Riquelme, M. Dissecting the function of the different chitin synthases in vegetative growth and sexual development in Neurospora crassa (2015), Fungal Genet. Biol., 75, 30-45.
[Zhang 2013] Zhang, X.; Yan Zhu, K. Biochemical characterization of chitin synthase activity and inhibition in the African malaria mosquito, Anopheles gambiae (2013), Insect Sci., 20, 158-166.
[Gyore 2014] Gyore, J.; Parameswar, A.R.; Hebbard, C.F.; Oh, Y.; Bi, E.; Demchenko, A.V.; Price, N.P.; Orlean, P. 2-Acylamido analogues of N-acetylglucosamine prime formation of chitin oligosaccharides by yeast chitin synthase 2 (2014), J. Biol. Chem., 289, 12835-12841.
[Ge 2016] Ge, Z.; Ji, Q.; Chen, C.; Liao, Q.; Wu, H.; Liu, X.; Huang, Y.; Yuan, L.; Liao, F. Synthesis and biological evaluation of novel 3-substituted amino-4-hydroxylcoumarin derivatives as chitin synthase inhibitors and antifungal agents (2016), J. Enzyme Inhib. Med. Chem., 31, 219-228.
[Zhuo 2014b] Zhuo, W.; Fang, Y.; Kong, L.; Li, X.; Sima, Y.; Xu, S. Chitin synthase A: a novel epidermal development regulation gene in the larvae of Bombyx mori (2014), Mol. Biol. Rep., 41, 4177-4186.
[Cheng 2019] Cheng, W.; Lin, M.; Qiu, M.; Kong, L.; Xu, Y.; Li, Y.; Wang, Y.; Ye, W.; Dong, S.; He, S.; Wang, Y. Chitin synthase is involved in vegetative growth, asexual reproduction and pathogenesis of Phytophthora capsici and Phytophthora sojae (2019), Environ. Microbiol., 21, 4537-4547 .
[Noureldin 2018] Noureldin, N.A.; Kothayer, H.; Lashine, E.M.; Baraka, M.M.; Huang, Y.; Li, B.; Ji, Q. Design, synthesis and biological evaluation of novel quinazoline-2,4-diones conjugated with different amino acids as potential chitin synthase inhibitors (2018), Eur. J. Med. Chem., 152, 560-569 .
[Ji 2019] Ji, Q.; Deng, Q.; Li, B.; Li, B.; Shen, Y. Design, synthesis and biological evaluation of novel 5-(piperazin-1-yl)quinolin-2(1H)-one derivatives as potential chitin synthase inhibitors and antifungal agents (2019), Eur. J. Med. Chem., 180, 204-212 .
[Li 2020] Li, B.; Shen, Y.; Wu, H.; Wu, X.; Yuan, L.; Ji, Q. Design, synthesis and biological evaluation of novel 3,4-dihydro-2(1H)-quinolinone derivatives as potential chitin synthase inhibitors and antifungal agents (2020), Eur. J. Med. Chem., 195, 112278 .
[Rippert 2016] Rippert, D.; Heinisch, J.J. Investigation of the role of four mitotic septins and chitin synthase 2 for cytokinesis in Kluyveromyces lactis (2016), Fungal Genet. Biol., 94, 69-78 .
[Salgado-Lugo 2016] Salgado-Lugo, H.; Sanchez-Arreguin, A.; Ruiz-Herrera, J. Heterologous expression of an active chitin synthase from Rhizopus oryzae (2016), Fungal Genet. Biol., 97, 10-17 .
[Xu 2017] Xu, G.; Zhang, J.; Lyu, H.; Liu, J.; Ding, Y.; Feng, Q.; Song, Q.; Zheng, S. BmCHSA-2b, a Lepidoptera specific alternative splicing variant of epidermal chitin synthase, is required for pupal wing development in Bombyx mori (2017), Insect Biochem. Mol. Biol., 87, 117-126 .
[Klinter 2019] Klinter, S.; Bulone, V.; Arvestad, L. Diversity and evolution of chitin synthases in oomycetes (Straminipila Oomycota) (2019), Mol. Phylogenet. Evol., 139, 106558 .
[Liu 2016] Liu, Z.; Zhang, X.; Liu, X.; Fu, C.; Han, X.; Yin, Y.; Ma, Z. The chitin synthase FgChs2 and other FgChss co-regulate vegetative development and virulence in F. graminearum (2016), Sci. Rep., 6, 34975 .
[Shao 2023] Shao, Z.; Ampomah, O.; Vieira, F.R.J.; Dorrell, R.G.; Li, S.; Tirichine, L.; Bulone, V.; Duan, D.; Bowler, C. Characterization of a marine diatom chitin synthase using a combination of meta-omics, genomics, and heterologous expression approaches (2023), mSystems, 8, e0113122.